Organism: Trypanosoma brucei brucei

Member: Alkyldihydroxyacetonephosphate synthase, UniProt O97157, EC 2.5.1.26
  a long chain fatty alcohol + a 1-acylglycerone 3-phosphate = a 1-O-alkylglycerone 3-phosphate + a long-chain fatty acid + H(+) [RHEA:36171]
  Cofactors: FAD
  Location: Peroxisome
  Function: Catalyzes the exchange of an acyl for a long-chain alkyl group and the formation of the ether bond in the biosynthesis of ether phospholipids.

Pathway: ether lipid biosynthesis (glycerolipid metabolism) in Trypanosoma brucei brucei.
